TAL1 (SGD:S000004346)
GO-CAM causal activity model. Organism: Saccharomyces cerevisiae S288C.

Annotated activities:
- TAL1 acts in pentose-phosphate shunt [PMID 8299150]
- TAL1 has transaldolase activity [PMID 2185015]
Other statements:
- TAL1 (located in nucleus) [PMID 17397208]